Reaction: D-gluconate = H2O
Not balanced or not checked.
Compounds:
- D-gluconate (MNXM341; chebi:18391), C6H11O7, charge -1, SMILES O=C([O-])[C@H](O)[C@@H](O)[C@H](O)[C@H](O)CO
- H2O (WATER; mnx:WATER), H2O, charge 0, SMILES [H]O[H]

The same reaction in each source database:
- ModelSEED: GLCN = H2O

Names: gluconate/galactonate dehydratase; gluconate dehydratase
EC numbers: 4.2.1.140 (gluconate/galactonate dehydratase); 4.2.1.39 (gluconate dehydratase)
Source identifiers: ModelSEED rxn44445
MetaNetX MNXR185729
